Reaction: 9-hydroxy-3,5,7,11,13,15-hexaoxohexadecanoyl-[PKS-acp] + NADP(+) = H(+) + Actinorhodin-Intermediate-1 + NADPH
Mass and charge balanced.
Compounds:
- 9-hydroxy-3,5,7,11,13,15-hexaoxohexadecanoyl-[PKS-acp] (MNXM10571; metacycM:Actinorhodin-Intermediate-2), C30H43N3O16PS*2, charge -1, SMILES [*]N[C@@H](COP(=O)([O-])OCC(C)(C)[C@@H](O)C(=O)NCCC(=O)NCCSC(=O)CC(=O)CC(=O)CC(=O)CC(O)CC(=O)CC(=O)CC(C)=O)C([*])=O
- NADP(+) (MNXM5; chebi:58349), C21H25N7O17P3, charge -3, SMILES NC(=O)C1=CC=C[N+]([C@@H]2O[C@H](COP(=O)([O-])OP(=O)([O-])OC[C@H]3O[C@@H](N4C=NC5=C4N=CN=C5N)[C@H](OP(=O)([O-])[O-])[C@@H]3O)[C@@H](O)[C@H]2O)=C1
- H(+) (MNXM1; mnx:PROTON), H, charge 1, SMILES [H+]
- Actinorhodin-Intermediate-1 (MNXM491055; seedM:cpd22297), C30H41N3O16PS*2, charge -1, SMILES [*][NH2+][C@@H](COP(=O)([O-])OCC(C)(C)[C@@H](O)C(=O)NCCC(=O)NCCSC(=O)CC(=O)CC(=O)CC1(O)CC(=O)C=C([O-])C1C(=O)CC(C)=O)C([*])=O
- NADPH (MNXM738702; chebi:57783), C21H26N7O17P3, charge -4, SMILES NC(=O)C1=CN([C@@H]2O[C@H](COP(=O)([O-])OP(=O)([O-])OC[C@H]3O[C@@H](N4C=NC5=C4N=CN=C5N)[C@H](OP(=O)([O-])[O-])[C@@H]3O)[C@@H](O)[C@H]2O)C=CC1

The same reaction in each source database:
- ModelSEED: NADPH + H+ + Actinorhodin-Intermediate-1 = NADP + Actinorhodin-Intermediate-2

Names: RXN1A0-6303.c
EC numbers: 1.3.1.-
Source identifiers: ModelSEED rxn26491
MetaNetX MNXR177774
